V5-4: pathway-derived functional interactions
Reactome functional interaction network. Organism: Homo sapiens.

V5-4 acts on [catalysis, same complex, shared input] VAV1, VAV2, VAV3.
V5-4 acts on [catalysis] BTK, C2, C4A, C4B, GAB2, GRAP2, GRB2, ITK, LAT, LAT2, LCP2, PRKCQ, RAC1, SHC1, SOS1, TEC.
V5-4 acts on and is acted on by [activation, catalysis, same complex, shared input] C1QA, C1QB, C1QC.
V5-4 acts on and is acted on by [catalysis, same complex, shared input] CD247, CD3G, FCGR1A, FCGR2A, FCGR3A, IGHG1, IGHG2, IGHG3, IGHG4, IGHV, IGHV1-2, IGHV1-46, IGHV1-69, IGHV2-5, IGHV2-70, IGHV3-11, IGHV3-13, IGHV3-23, IGHV3-30, IGHV3-33, IGHV3-48, IGHV3-53, IGHV3-7, IGHV3-9, IGHV4-34, IGHV4-39, IGHV4-59, IGHV7-81, IGLC1, IGLC2, IGLC3, IGLC6, IGLC7, PLCG1, PLCG2, SYK.
V5-4 acts on and is acted on by [catalysis, shared input] IGKC, IGKV1-12, IGKV1-16, IGKV1-17, IGKV1-33, IGKV1-39, IGKV1-5, IGKV1D-12, IGKV1D-16, IGKV2-29, IGKV2-30, IGKV2D-28, IGKV2D-30, IGKV2D-40, IGKV3-11, IGKV3-15, IGKV3-20, IGKV3D-20, IGKV4-1, IGKV5-2, IGLV, IGLV1-40, IGLV1-44, IGLV1-47, IGLV1-51, IGLV2-11, IGLV2-14, IGLV2-23, IGLV2-8, IGLV3-1, IGLV3-19, IGLV3-21, IGLV3-25, IGLV3-27, IGLV6-57, IGLV7-43, V1-11, V1-13, V1-16, V1-20, V1-3, V1-5, V1-7, V1-9, V2-11, V2-15, V2-17, V2-19, V2-8, V3-2, V3-3, V3-4, V4-1, V4-2, V4-6, V5-1, V5-6.
V5-4 is acted on by [activation] CRP.
V5-4 is acted on by [catalysis, same complex] LYN.
V5-4 is acted on by [catalysis] FGR, FYN, HCK, SRC, YES1.
V5-4 is functionally linked, without direction, to [same complex, shared input] CRK, DOCK1, ELMO1, ELMO2, FCAMR, FCER1A, FCER1G, FCGR2B, MS4A2, PIK3CA, PIK3CB, PIK3R1, PIK3R2, SERPING1.
V5-4 is functionally linked, without direction, to [same complex] AMBP, C1R, C1S, IGHA1, IGHA2, IGHE, JCHAIN.
V5-4 is functionally linked, without direction, to [shared input] ACTR2, ACTR3, ARPC1A, ARPC1B, ARPC2, ARPC3, ARPC4, ARPC5, MYH2, MYO1C.